Inositol polyphosphates synthetic pathway
Importance of Radioactive Labelling to Elucidate Inositol Polyphosphate Signalling. Miranda S. C. Wilson, et al. Top Curr Chem (Cham). 2017;375(1):14. PMC5396384, Fig. 3

Inositol polyphosphates synthetic pathway. The synthesis of higher phosphorylated inositol polyphosphates begins with the synthesis of Ins(1,4,5)P3. Saccharomyces cerevisiae uses only phospholipase C (PLC) hydrolysis of the lipid PI(4,5)P2 to synthesise Ins(1,4,5)P3 [], whereas Dictyostelium discoideum utilises the cytosolic route, of which the enzymology is not fully elucidated (dashed line) []. Ins(1,4,5)P3 is metabolised by ITPKA, B, or C to synthesise Ins(1,3,4,5)P3, which is acted on by the 5-phosphatase (grey line) to generate the Ins(1,3,4)P3 converted by ITPK1 to Ins(1,3,4,5,6)P5. However, this isomer of InsP5 can also be directly generated by IPMK from Ins(1,4,5)P3. InsP5 is converted to InsP6 by the IP5-2Kinase IPPK. Phosphorylation of InsP6 by the IP6Ks generates the inositol pyrophosphate InsP7, specifically the depicted isomer 5PP-InsP5, which is further acted on by PPIP5K1,2 to IP8, specifically to 1,5(PP)2-IP4. The IP6K enzymes can also use Ins(1,3,4,5,6)P5 as a substrate, generating the inositol pyrophosphate PP-IP4. In this figure, for visual reasons, inositol is abbreviated as “I” instead of “Ins”, and phosphatidylinositol as “PI” instead “PtdIns”. Kinases catalysing each step are indicated in red (human) and blue (S. cerevisiae)

Candidate Homo sapiens genes, from OCR of the figure and alias matching: IPMK, ITPKC, ITPKA, ITPKB, ITPK1, IP6K1, PPIP5K1
